Pyrrolizidine alkaloid biosynthesis in Senecio vernalis (Spring groundsel)

Class: Alkaloid biosynthesis

Member: Homospermidine synthase 1, gene HSS1, UniProt Q9SC13, EC 2.5.1.45
  putrescine + spermidine = sym-homospermidine + propane-1,3-diamine [RHEA:11236]
  Cofactors: NAD(+)
Member: Homospermidine synthase 2, UniProt P60038, EC 2.5.1.45
  putrescine + spermidine = sym-homospermidine + propane-1,3-diamine [RHEA:11236]
  Cofactors: NAD(+)
